The Low Affinity Ca2+ Channel (LACC) Family (TC 1.A.81)
=======================================================

Transporter Classification Database family. Class 1: Channels/Pores; subclass 1.A: α-Type Channels. Superfamily: Tetraspan Junctional Complex Protein or MARVEL (4JC) Superfamily.

During the mating process of yeast cells, two Ca2+ influx pathways become activated. The resulting elevation of cytosolic free Ca2+ activates downstream signaling factors that promote long term survival of unmated cells. The high affinity Ca2+ influx system is composed of Cch1p and Mid1p (TC# 1.A.1.11.10) and is sensitive to feedback inhibition by calcineurin, a Ca2+/calmodulin-dependent protein phosphatase. The low affinity Ca2+ influx system (LACS) genes that when deleted lead to defects in LACS activity but not high affinity Ca2+ influx system activity are pheromone-responsive. Several factors implicated in polarized morphogenesis and cell fusion (Fus1p, Fus2p, Rvs161p, Bni1p, Spa2p, and Pea2p) were found to be necessary for LACS activity. Each of these factors was also required for activation of the cell integrity mitogen-activated protein kinase cascade during the response to alpha-factor. A polytopic plasma membrane protein, Fig1p, was required for LACS activity but not required for activation of Mpk1p mitogen-activated protein kinase. Mpk1p was not required for LACS activity, suggesting Mpk1p and Fig1p define two independent branches in the pheromone response pathways. Fig1p-deficient mutants exhibit defects in the cell-cell fusion step of mating, but unlike fus1 and fus2 mutants, the fusion defect of fig1 mutants can be largely suppressed by high Ca2+ conditions, which bypass the requirement for LACS. Fig1p may therefore be the low affinity Ca2+ channel, providing Ca2+ signals in the cell fusion step of mating (Muller et al., 2003).

C. albicans FIG1 (Ca2+-channel) is a mating-induced gene encoding a putative 4-transmembrane domain protein that shares sequence similarities with members of the SUR7 claudin superfamily. In Saccharomyces cerevisiae, Fig1 is required for shmoo fusion and is upregulated in response to mating pheromones. Expression of CaFIG1 was also strongly activated in the presence of cells of the opposite mating type. CaFig1-green fluorescent protein (GFP) was visible only during the mating response, when it localized predominantly to the plasma membrane and perinuclear zone in mating projections and daughter cells. At the plasma membrane, CaFig1-GFP was visualized as discontinuous zones, but the distribution of perinuclear CaFig1-GFP was homogeneous. Exposure to pheromone induced a 5-fold increase in Ca2+ uptake in mating-competent opaque cells. Uptake was reduced substantially in the fig1Δ null mutant. CaFig1 is therefore involved in Ca2+influx and localizes to membranes that are destined to undergo fusion during mating (Yang et al., 2011).

LACC homologues are found in numerous fungal species. Most are of similar size (~240-300 residues) and have 4 TMSs in a 1 3 arrangement. The reaction believed to be catalyzed by Fig1p is:

Ca2+ (out) ⇌ Ca2+ (in)